SNF5 (SGD:S000000493)
Organism: Saccharomyces cerevisiae S288C
Type: Gene Ontology causal activity model

Annotated activities:
- SNF5 has RNA polymerase II-specific DNA-binding transcription factor binding; input HAP4 [PMID 11865042]
- SNF5 has RNA polymerase II-specific DNA-binding transcription factor binding [PMID 14580348]
- SNF5 has RNA polymerase II-specific DNA-binding transcription factor binding; input GCN4 [PMID 11865042]
- SNF5 acts in positive regulation of transcription by RNA polymerase II [PMID 1339306]
- SNF5 acts in double-strand break repair via homologous recombination [PMID 16024655]
- SNF5 acts in carbon catabolite activation of transcription [PMID 14580348]
- SNF5 acts in chromatin remodeling [PMID 1459453]
- SNF5 acts in positive regulation of invasive growth in response to glucose limitation [PMID 18202364]
Other statements:
- SNF5 (located in cytosol) [PMID 22932476]
- SNF5 (located in nucleus) [PMID 22932476]
- SNF5 (part of SWI/SNF complex) [PMID 18644858]